MNXR116539: reaction in the MetaNetX namespace

Reaction: hydroxymethylphosphonate + NADP(+) = NADPH + Formylphosphonate
Mass and charge balanced.
Compounds:
- hydroxymethylphosphonate (MNXM5787; chebi:71199), CH4O4P, charge -1, SMILES [H]OC([H])([H])P(=O)([O-])O[H]
- NADP(+) (MNXM5; chebi:58349), C21H25N7O17P3, charge -3, SMILES NC(=O)C1=CC=C[N+]([C@@H]2O[C@H](COP(=O)([O-])OP(=O)([O-])OC[C@H]3O[C@@H](N4C=NC5=C4N=CN=C5N)[C@H](OP(=O)([O-])[O-])[C@@H]3O)[C@@H](O)[C@H]2O)=C1
- NADPH (MNXM738702; chebi:57783), C21H26N7O17P3, charge -4, SMILES NC(=O)C1=CN([C@@H]2O[C@H](COP(=O)([O-])OP(=O)([O-])OC[C@H]3O[C@@H](N4C=NC5=C4N=CN=C5N)[C@H](OP(=O)([O-])[O-])[C@@H]3O)[C@@H](O)[C@H]2O)C=CC1
- Formylphosphonate (MNXM7671; chebi:81399), CH3O4P, charge 0, SMILES [H]OP(=O)(O[H])C([H])=O
EC numbers: 1.1.1

The same reaction in each source database:
- MetaCyc RXN-10836: (hydroxymethyl)phosphonate + NADP+ => phosphonoformaldehyde + NADPH + 2 H+
- ModelSEED rxn47568: NADP + Hydroxymethylphosphonate = NADPH + 2 H+ + Formylphosphonate
